Nitrobenzenes
Homo sapiens, Comparative Toxicogenomics Database, MeSH D009578

Interactions in context:
- Nitrobenzenes inhibits the reaction [Metribolone results in increased activity of AR protein] (PMID 18324785)
- SNCAIP gene SNP affects the susceptibility to Nitrobenzenes analog (PMID 25622337)
